Histamine synthesis

Organism: multiple species (generic pathway)
Source: PANTHER Pathway P04387

No pathway definition

Steps:

(1) State transition
Histidine -> Histamine + CO2
Catalysed by: Histidine decarboxylase | pyridoxal phosphate (vitamin B6)
Where:
  Histidine decarboxylase: family of Homo sapiens HDC; Bos taurus HDC; Canis lupus familiaris HDC; Drosophila melanogaster Hdc; Macaca mulatta HDC; Mus musculus Hdc; Pan troglodytes HDC; Rattus norvegicus Hdc

Genes (1): HDC